SBML model, repository matthiaskoenig/sbmlutils: Neuron_EUG01.ode

XPP model
This model was converted from XPP ode format to SBML using sbmlutils-0.1.5a6.
# Neuron_EUG01.ode # # gNani - noninactivating sodium conductace # initial conditions init Vs=-59, Vd=-59 init cad=0.056, hs=0.995, ma_ni=0.00583, ns=0.00148, sd=0.0153, cd=0.01169, qd=0.00125
# Parameter values par ip0=0.75 par gLs=0.0, gLd=0.0, gCa=1, gKahp=2.5
" Parameter values: simulate EUG (1 uM) effect final_gNa=17.1 final_gNani=0.3 par gKC=20 par gNa=18, gNani=0.5 par gKdr=24 par VNa=60 VCa=80 VK=-75 VL=-60 Vsyn=0 par gc=2.1 pp=0.5 Cm=3 par alphac=2 betac=0.1 par tstim=1.0e4 n=500 par gkatp=0.0236*(4^0.24) par iatp=0.1 par natp=50
# Output cols are t, ODEs, AUXs in order, here: # t versus vd cad hs ns sd cd qd gqk gkc Vs'=(-gLs*(Vs-VL)-gNa*(Minfs(Vs)^2)*hs*(Vs-VNa)-gNani*ma_ni^3*(Vs-VNa)-gKdr*ns*(Vs-VK)-gkatp*natp*poatp*(Vs-VK)+(gc/pp)*(Vd-Vs)+Ip0/pp)/Cm Vd'=(-gLd*(Vd-VL)-ICad-gKahp*qd*(Vd-VK)-gKC*cd*chid*(Vd-VK)-gkatp*natp*poatp*(Vd-VK)+(gc*(Vs-Vd))/(1.0-pp))/Cm Cad'= -0.13*ICad-0.075*Cad hs'= alphahs(Vs)-(alphahs(Vs)+betahs(Vs))*hs ma_ni'=(1/(1+exp((-23-Vs)/7.0))-ma_ni)*(alphams(Vs)+betams(Vs)) ns'= alphans(Vs)-(alphans(Vs)+betans(Vs))*ns sd'= alphasd(Vd)-(alphasd(Vd)+betasd(Vd))*sd cd'= alphacd(Vd)-(alphacd(Vd)+betacd(Vd))*cd qd'= alphaqd-(alphaqd+betaqd)*qd
# Cell functions ICad = gCa*sd*sd*(Vd-VCa) alphams(v) = 0.32*(-46.9-v)/(exp((-46.9-v)/4.0)-1.0) betams(v) = 0.28*(v+19.9)/(exp((v+19.9)/5.0)-1.0) Minfs(v) = alphams(v)/(alphams(v)+betams(v)) alphans(v) = 0.016*(-24.9-v)/(exp((-24.9-v)/5.0)-1.0) betans(v) = 0.25*exp(-1.0-0.025*v) alphahs(v) = 0.128*exp((-43.0-v)/18.0) betahs(v) = 4.0/(1.0+exp((-20.0-v)/5.0)) alphasd(v) = 1.6/(1.0+exp(-0.072*(v-5.0))) betasd(v) = 0.02*(v+8.9)/(exp((v+8.9)/5.0)-1.0) alphacd(v) = (1.0-heav(v+10.0))*exp((v+50.0)/11-(v+53.5)/27)/18.975+heav(v+10.0)*2.0*exp((-53.5-v)/27.0) betacd(v) = (1.0-heav(v+10.0))*(2.0*exp((-53.5-v)/27.0)-alphacd(v)) alphaqd = min(0.00002*Cad,0.01) betaqd = 0.001 chid = min(Cad/250.0,1.0)
# Level of intracellular ATP concentration poatp = 0.8/(1+(iatp/0.023)^2)
# auxiliary equationns # aux Ica=ICad # aux ikca = gKC*cd*chid*(Vd-VK) aux ina = gNa*(Minfs(Vs)^2)*hs*(Vs-VNa) # aux ikdr=gKdr*ns*(Vs-VK) # aux ikatp = gkatp*natp*poatp*(Vs-VK) aux ina_ni=gNani*ma_ni^3*(Vs-VNa)
# Numerical and plotting parameters for xpp @ maxstor=1600000,total=5000,bound=10000,xlo=0,xhi=5000,ylo=-90,yhi=40 @ meth=cvode,atol=0.0001,toler=0.0001,dt=0.05 set EUG {gNa=17.1, gNani=0.3}
done
This file has been produced by sbmlutils.
Copyright © 2017 Matthias Koenig
Redistribution and use of any part of this model, with or without modification, are permitted provided that the following conditions are met:
Redistributions of this SBML file must retain the above copyright notice, this list of conditions and the following disclaimer.
Redistributions in a different form must reproduce the above copyright notice, this list of conditions and the following disclaimer in the documentation and/or other materials provided with the distribution.


Rules and equations
- d(vs)/dt = ((-gls) * (vs - vl) - gna * minfs(vs)^2 * hs * (vs - vna) - gnani * ma_ni^3 * (vs - vna) - gkdr * ns * (vs - vk) - gkatp * natp * poatp * (vs - vk) + gc / pp * (vd - vs) + ip0 / pp) / cm
- d(vd)/dt = ((-gld) * (vd - vl) - icad - gkahp * qd * (vd - vk) - gkc * cd * chid * (vd - vk) - gkatp * natp * poatp * (vd - vk) + gc * (vs - vd) / (1 - pp)) / cm
- d(cad)/dt = (-0.13) * icad - 0.075 * cad
- d(hs)/dt = alphahs(vs) - (alphahs(vs) + betahs(vs)) * hs
- d(ma_ni)/dt = (1 / (1 + exp((-23 - vs) / 7)) - ma_ni) * (alphams(vs) + betams(vs))
- d(ns)/dt = alphans(vs) - (alphans(vs) + betans(vs)) * ns
- d(sd)/dt = alphasd(vd) - (alphasd(vd) + betasd(vd)) * sd
- d(cd)/dt = alphacd(vd) - (alphacd(vd) + betacd(vd)) * cd
- d(qd)/dt = alphaqd - (alphaqd + betaqd) * qd
- icad = gca * sd * sd * (vd - vca)
- alphaqd = min(2e-05 * cad, 0.01)
- betaqd = 0.001
- chid = min(cad / 250, 1)
- poatp = 0.8 / (1 + (iatp / 0.023)^2)
- ina = gna * minfs(vs)^2 * hs * (vs - vna)
- ina_ni = gnani * ma_ni^3 * (vs - vna)
- t = time

Functions
- max(x, y) = {x if x > y; otherwise y}
- min(x, y) = {x if x < y; otherwise y}
- heav(x) = {0 if x < 0; 0.5 if x = 0; 1 if x > 0; otherwise 0}
- mod(x, y) = {x - y * ceiling(x / y) if x < 0 xor y < 0; otherwise x - y * floor(x / y)}
- alphams(v) = 0.32 * (-46.9 - v) / (exp((-46.9 - v) / 4) - 1)
- betams(v) = 0.28 * (v + 19.9) / (exp((v + 19.9) / 5) - 1)
- minfs(v) = alphams(v) / (alphams(v) + betams(v))
- alphans(v) = 0.016 * (-24.9 - v) / (exp((-24.9 - v) / 5) - 1)
- betans(v) = 0.25 * exp(-1 - 0.025 * v)
- alphahs(v) = 0.128 * exp((-43 - v) / 18)
- betahs(v) = 4 / (1 + exp((-20 - v) / 5))
- alphasd(v) = 1.6 / (1 + exp((-0.072) * (v - 5)))
- betasd(v) = 0.02 * (v + 8.9) / (exp((v + 8.9) / 5) - 1)
- alphacd(v) = (1 - heav(v + 10)) * exp((v + 50) / 11 - (v + 53.5) / 27) / 18.975 + heav(v + 10) * 2 * exp((-53.5 - v) / 27)
- betacd(v) = (1 - heav(v + 10)) * (2 * exp((-53.5 - v) / 27) - alphacd(v))

Parameters
vs = -59; vd = -59; cad = 0.056; hs = 0.995; ma_ni = 0.00583; ns = 0.00148; sd = 0.0153; cd = 0.01169; qd = 0.00125; ip0 = 0.75; gls = 0; gld = 0
gca = 1; gkahp = 2.5; gkc = 20; gna = 18; gnani = 0.5; gkdr = 24; vna = 60; vca = 80; vk = -75; vl = -60; vsyn = 0; gc = 2.1
pp = 0.5; cm = 3; alphac = 2; betac = 0.1; tstim = 10000; n = 500; gkatp = 0; iatp = 0.1; natp = 50

Initial assignments
- gkatp = 0.0236 * 4^0.24